Cascade effect of screening for coronary artery disease
Why Physicians Favor Use of Percutaneous Coronary Intervention to Medical Therapy: A Focus Group Study. Grace A. Lin, et al. J Gen Intern Med. 2008 Sep;23(9):1458-1463. PMC2518034, F1

Cascade effect of screening for coronary artery disease. Representation of pathway from initial patient contact to percutaneous coronary intervention (PCI), based on results from focus groups of primary care physicians and cardiologists. Reasons for the use of PCI in asymptomatic or minimally symptomatic patients are listed for each step in the pathway.

Candidate Homo sapiens genes, from OCR of the figure and alias matching: BMP1, PRCP, PGPEP1, BEST1, BEST2, BEST3, BEST4, SERPINA5
